Organism: Streptococcus pyogenes serotype M6 (strain ATCC BAA-946 / MGAS10394)

Sub-pathway: D-tagatose 6-phosphate from D-galactose 6-phosphate
Step 1 of 1: Galactose-6-phosphate isomerase subunit LacA 1, gene lacA1 (M6_Spy1447), UniProt Q5XAI1, EC 5.3.1.26
  aldehydo-D-galactose 6-phosphate = keto-D-tagatose 6-phosphate [RHEA:13033]
  Evidence for the pathway: by sequence model
Step 1 of 1: Galactose-6-phosphate isomerase subunit LacA 2, gene lacA2 (M6_Spy1647), UniProt Q5X9Y1, EC 5.3.1.26
  aldehydo-D-galactose 6-phosphate = keto-D-tagatose 6-phosphate [RHEA:13033]
  Evidence for the pathway: by sequence model
Step 1 of 1: Galactose-6-phosphate isomerase subunit LacB 1, gene lacB1 (M6_Spy1446), UniProt Q5XAI2, EC 5.3.1.26
  aldehydo-D-galactose 6-phosphate = keto-D-tagatose 6-phosphate [RHEA:13033]
  Evidence for the pathway: by sequence model
Step 1 of 1: Galactose-6-phosphate isomerase subunit LacB 2, gene lacB2 (M6_Spy1646), UniProt Q5X9Y2, EC 5.3.1.26
  aldehydo-D-galactose 6-phosphate = keto-D-tagatose 6-phosphate [RHEA:13033]
  Evidence for the pathway: by sequence model

Pathway: D-galactose 6-phosphate degradation (carbohydrate metabolism) in Streptococcus pyogenes serotype M6 (strain ATCC BAA-946 / MGAS10394).
